MNXR205765: reaction in the MetaNetX namespace

Reaction: (Gal)4 (Glc)1 (GlcNAc)3 (LFuc)2 (Cer)1 (MNXM1563768) [side 1] = (Gal)4 (Glc)1 (GlcNAc)3 (LFuc)2 (Cer)1 (MNXM1563768) [side 2]
Mass and charge balanced. Transport between compartments.

The same reaction in each source database:
- VMH HMR_9644: (Gal)4 (Glc)1 (GlcNAc)3 (LFuc)2 (Cer)1 [cytosol] => (Gal)4 (Glc)1 (GlcNAc)3 (LFuc)2 (Cer)1 [extracellular]
